BAG2: innate immunity interactions
Curated in InnateDB. Organism: Homo sapiens.

- BAG2 interacts with KCNH2 (physical association). anti tag coimmunoprecipitation, kidney cell line, PMID 17569659; affinity chromatography technology, PMID 17569659
- MYC interacts with BAG2 (physical association; BAG2 dna). chromatin immunoprecipitation assay, epithelial cell, embryonic kidney cell line, PMID 22146591
- SP1 interacts with BAG2 (physical association; BAG2 dna). chromatin immunoprecipitation assay, epithelial cell, embryonic kidney cell line, PMID 22146591